AMP biosynthesis via de novo pathway in Streptococcus pneumoniae (strain ATCC BAA-255 / R6)

Class: Purine metabolism

Sub-pathway: AMP from IMP
Step 1 of 2: Adenylosuccinate synthetase, gene purA (spr0021), UniProt P65888, EC 6.3.4.4
  IMP + L-aspartate + GTP = N(6)-(1,2-dicarboxyethyl)-AMP + GDP + phosphate + 2 H(+) [RHEA:15753]
  Cofactors: Mg(2+)
  Location: Cytoplasm
  Evidence for the pathway: by sequence model
